Curated chemical-gene interactions, Comparative Toxicogenomics Database
Organism: Macaca mulatta

Interactions in context:
- CYP2C93 protein results in increased hydrolysis of the compound (PMID 21347438)

Compound: Mephenytoin (MeSH D008617)
